ORC2 (origin recognition complex subunit 2)
Homo sapiens, CollecTRI2

Regulator class: candidate transcription cofactor
Content: signed links from curated resources and from text mining of abstracts (ExTRI2); counts in brackets are statements of an increase or a decrease

Activated targets (3):
- ORC1 (origin recognition complex subunit 1): ExTRI2; PMID 16537645
- CDK2 (cyclin dependent kinase 2): ExTRI2 (3 up, 0 down); PMID 15944161
- MYC (MYC proto-oncogene, bHLH transcription factor): ExTRI2; PMID 16809765, 23658226

Repressed targets (2):
- LRWD1 (leucine rich repeats and WD repeat domain containing 1): ExTRI2; PMID 22935713
- PTEN (phosphatase and tensin homolog): ExTRI2 (0 up, 2 down); PMID 31103262

Targets with no sign in the literature, given a positive sign by the database's default rules (2):
- CDKN2A (cyclin dependent kinase inhibitor 2A): ExTRI2; PMID 16572177
- MCM4 (minichromosome maintenance complex component 4): ExTRI2; PMID 19397829
